Candidate Homo sapiens genes, from OCR of the figure and alias matching: GSK3B, HK2, MYC
Candidate Mus musculus genes, from OCR of the figure and alias matching: Hk, Hk2, Myc

Caption: A schematic for reprogramming of EBV-induced glucose metabolism. The PI3-K/Akt signaling pathway likely has critical roles in EBV-mediated glucose metabolism reprogramming, which acts mainly by disrupting the stabilization of c-Myc. When the PI3-K/Akt-GSK3beta-FBW7-c-Myc signaling axis is impeded, c-Myc transactivates the transcription of HK2, causing the upregulation of glycolysis and confers resistance against mitochondrial-dependent apoptosis, which correlates with the poor overall survival of NPC patients.
Paper: Targeting Epstein–Barr virus oncoprotein LMP1-mediated glycolysis sensitizes nasopharyngeal carcinoma to radiation therapy. L Xiao, et al. Oncogene. 2014 Sep 11;33(37):4568-4578. PMC4162460, F8
Pathway figure: Schematic for reprogramming of EBV-induced glucose metabolism
